KdgR regulon
Bacteroides plebeius DSM 17135, RegPrecise 3

Biological process: Glucuronate utilization; Galacturonate utilization
Effector: 2-keto-3-deoxygluconate
Regulator family: LacI
Regulator locus tag: BACPLE_00833
Regulog: KdgR - Bacteroidaceae
Regulator type: Transcription factor
Regulation mode: repressor
Size: 7 genes in 3 operons
Method: comparative genomics reconstruction; positions are relative to the first gene's start codon

Regulated operons:
- sgcC-kduI2-hexT. Site: TCCGTGTGCGTAAACGAA at -154 (score 4.6). Genes: sgcC (BACPLE_00506): putative phosphotransferase enzyme II, C component; kduI2 (BACPLE_00505): 4-deoxy-L-threo-5-hexosulose-uronate ketol-isomerase (EC 5.3.1.17); hexT (BACPLE_00504): Hexuronate transporter.
- kdgR-uxaA. Site: TTTGTGTACGCACACAAA at -123 (score 6.1). Genes: kdgR (BACPLE_00833): Predicted transcriptional regulator for altronate catabolism, LacI family; uxaA (BACPLE_00834): Altronate hydrolase (EC 4.2.1.7).
- kdgK-kdgA. Site: TTTGTGTGCGTACACAAA at -112 (score 6.1). Genes: kdgK (BACPLE_00831): 2-dehydro-3-deoxygluconate kinase (EC 2.7.1.45); kdgA (BACPLE_00830): 2-dehydro-3-deoxyphosphogluconate aldolase (EC 4.1.2.14).
